Lipoprotein biosynthesis (diacylglyceryl transfer) in Rickettsia rickettsii (strain Iowa)

Class: Protein modification

Member: Phosphatidylglycerol--prolipoprotein diacylglyceryl transferase, gene lgt (RrIowa_0095), UniProt B0BVZ1, EC 2.5.1.145
  L-cysteinyl-[prolipoprotein] + a 1,2-diacyl-sn-glycero-3-phospho-(1'-sn-glycerol) = an S-1,2-diacyl-sn-glyceryl-L-cysteinyl-[prolipoprotein] + sn-glycerol 1-phosphate + H(+) [RHEA:56712]
  Location: Cell inner membrane; Multi-pass membrane protein
  Function: Catalyzes the transfer of the diacylglyceryl group from phosphatidylglycerol to the sulfhydryl group of the N-terminal cysteine of a prolipoprotein, the first step in the formation of mature lipoproteins.
  Evidence for the pathway: by sequence model
